Peptidoglycan biosynthesis in Streptococcus agalactiae serotype Ia (strain ATCC 27591 / A909 / CDC SS700)

Class: Cell wall biogenesis

Member: D-alanine--D-alanine ligase, gene ddl (SAK_0892), UniProt Q3K1T9, EC 6.3.2.4
  2 D-alanine + ATP = D-alanyl-D-alanine + ADP + phosphate + H(+) [RHEA:11224]
  Cofactors: Mg(2+), Mn(2+)
  Location: Cytoplasm
  Evidence for the pathway: by sequence model
Member: Phospho-N-acetylmuramoyl-pentapeptide-transferase, gene mraY (SAK_0360), UniProt Q3K391, EC 2.7.8.13
  UDP-N-acetyl-alpha-D-muramoyl-L-alanyl-gamma-D-glutamyl-L-lysyl-D-alanyl-D-alanine + di-trans,octa-cis-undecaprenyl phosphate = Mur2Ac(oyl-L-Ala-gamma-D-Glu-L-Lys-D-Ala-D-Ala)-di-trans,octa-cis-undecaprenyl diphosphate + UMP [RHEA:21920]
  Cofactors: Mg(2+)
  Location: Cell membrane; Multi-pass membrane protein
  Evidence for the pathway: by sequence model
Member: UDP-N-acetylglucosamine 1-carboxyvinyltransferase 1, gene murA1 (SAK_0966), UniProt Q3K1L5, EC 2.5.1.7
  phosphoenolpyruvate + UDP-N-acetyl-alpha-D-glucosamine = UDP-N-acetyl-3-O-(1-carboxyvinyl)-alpha-D-glucosamine + phosphate [RHEA:18681]
  Location: Cytoplasm
  Function: Cell wall formation. Adds enolpyruvyl to UDP-N-acetylglucosamine.
  Evidence for the pathway: by sequence model
Member: UDP-N-acetylglucosamine 1-carboxyvinyltransferase 2, gene murA2 (SAK_0989), UniProt Q3K1J2, EC 2.5.1.7
  phosphoenolpyruvate + UDP-N-acetyl-alpha-D-glucosamine = UDP-N-acetyl-3-O-(1-carboxyvinyl)-alpha-D-glucosamine + phosphate [RHEA:18681]
  Location: Cytoplasm
  Evidence for the pathway: by sequence model
Member: UDP-N-acetylenolpyruvoylglucosamine reductase, gene murB (SAK_1197), UniProt Q3K0Y5, EC 1.3.1.98
  UDP-N-acetyl-alpha-D-muramate + NADP(+) = UDP-N-acetyl-3-O-(1-carboxyvinyl)-alpha-D-glucosamine + NADPH + H(+) [RHEA:12248]
  Cofactors: FAD
  Location: Cytoplasm
  Evidence for the pathway: by sequence model
Member: UDP-N-acetylmuramate--L-alanine ligase, gene murC (SAK_1630), UniProt Q3JZS0, EC 6.3.2.8
  UDP-N-acetyl-alpha-D-muramate + L-alanine + ATP = UDP-N-acetyl-alpha-D-muramoyl-L-alanine + ADP + phosphate + H(+) [RHEA:23372]
  Location: Cytoplasm
  Function: Cell wall formation.
  Evidence for the pathway: by sequence model
Member: UDP-N-acetylmuramoylalanine--D-glutamate ligase, gene murD (SAK_0577), UniProt Q3K2P4, EC 6.3.2.9
  UDP-N-acetyl-alpha-D-muramoyl-L-alanine + D-glutamate + ATP = UDP-N-acetyl-alpha-D-muramoyl-L-alanyl-D-glutamate + ADP + phosphate + H(+) [RHEA:16429]
  Location: Cytoplasm
  Function: Cell wall formation. Catalyzes the addition of glutamate to the nucleotide precursor UDP-N-acetylmuramoyl-L-alanine (UMA).
  Evidence for the pathway: by sequence model
Member: UDP-N-acetylmuramoyl-L-alanyl-D-glutamate--L-lysine ligase, gene murE (SAK_1424), UniProt Q3K0C1, EC 6.3.2.7
  UDP-N-acetyl-alpha-D-muramoyl-L-alanyl-D-glutamate + L-lysine + ATP = UDP-N-acetyl-alpha-D-muramoyl-L-alanyl-gamma-D-glutamyl-L-lysine + ADP + phosphate + H(+) [RHEA:17969]
  Location: Cytoplasm
  Function: Catalyzes the addition of L-lysine to the nucleotide precursor UDP-N-acetylmuramoyl-L-alanyl-D-glutamate (UMAG) in the biosynthesis of bacterial cell-wall peptidoglycan.
  Evidence for the pathway: by sequence model
Member: UDP-N-acetylglucosamine--N-acetylmuramyl-(pentapeptide) pyrophosphoryl-undecaprenol N-acetylglucosamine transferase, gene murG (SAK_0578), UniProt Q3K2P3, EC 2.4.1.227
  Mur2Ac(oyl-L-Ala-gamma-D-Glu-L-Lys-D-Ala-D-Ala)-di-trans,octa-cis-undecaprenyl diphosphate + UDP-N-acetyl-alpha-D-glucosamine = beta-D-GlcNAc-(1->4)-Mur2Ac(oyl-L-Ala-gamma-D-Glu-L-Lys-D-Ala-D-Ala)-di-trans,octa-cis-undecaprenyl diphosphate + UDP + H(+) [RHEA:23192]
  Location: Cell membrane; Peripheral membrane protein; Cytoplasmic side
  Evidence for the pathway: by sequence model
Member: Glutamate racemase, gene murI (SAK_1615), UniProt Q3JZT5, EC 5.1.1.3
  L-glutamate = D-glutamate [RHEA:12813]
  Evidence for the pathway: by sequence model
